CCL4 (chemokine (C-C motif) ligand 4)
Signalling relations curated in SPIKE. Organism: Homo sapiens.

Downstream: CCL4 activates (+) CCR5 by physical interaction [Bondue 2002, PMID 12427015] [Raport 1996, PMID 8663314]